Regulated entity: NR1I3
Type: protein
Organism: Homo sapiens
Identifier: Q14994
Protein name: Nuclear receptor subfamily 1 group I member 3

Curated causal relations that act on it:
NR0B2 (Nuclear receptor subfamily 0 group B member 2) down-regulates NR1I3 by binding.
  Evidence (PMID 15000748; Homo sapiens): The short heterodimer partner (shp), an orphan nuclear receptor that lacks a conventional dna binding domain, was initially identified by its interaction with car. We have examined the role of shp in car-mediated transactivation of the cyp2b gene. Coexpression of shp inhibited the transactivation of the cyp2b gene by car in cultured hepatoma cells and the p160 coactivator grip1 reversed the inhibition.